Pathway figure: Uncovering outer-sphere mechanisms governing chemoselectivity in copper-photocatalyzed ATRA reactions of CF3SO2Cl with alkenes
Paper: Uncovering outer-sphere mechanisms governing chemoselectivity in copper-photocatalyzed ATRA reactions of CF3SO2Cl with alkenes. Farshad Shiri, et al. Chem Sci. 2025 Dec 10;17(6). PMC12709544, F11

Caption: DFT-calculated mechanistic landscape for copper-photocatalyzed ATRA reactions of CF3SO2Cl with alkenes. The mechanism begins with outer-sphere single-electron transfer (SET) from the photoexcited copper complex [Cu]* to CF3SO2Cl, generating SO2Cl− and a ˙CF3 radical. The ˙CF3 radical then adds to the alkene to form the carbon-centred radical R˙, which furnishes the final product through one of three outer-sphere pathways: (a) S(vi)/S(iv) redox cycling (mechanism (i)), (b) 2c–3e Cl-coordination-induced SET (mechanism (ii)), or (c) direct radical oxidation to a carbocation (mechanism (iii))
